Pathway: glycerophospholipid metabolism
Organism: Burkholderia pseudomallei (strain K96243)

Class: Membrane lipid metabolism

Member: Glycerol-3-phosphate dehydrogenase [NAD(P)+], gene gpsA (BPSL0447), UniProt Q63XU3, EC 1.1.1.94
  dihydroxyacetone phosphate + NADH + H(+) => sn-glycerol 3-phosphate + NAD(+) [RHEA:11092]
  dihydroxyacetone phosphate + NADPH + H(+) => sn-glycerol 3-phosphate + NADP(+) [RHEA:11096]
  Location: Cytoplasm
  Function: Catalyzes the reduction of the glycolytic intermediate dihydroxyacetone phosphate (DHAP) to sn-glycerol 3-phosphate (G3P), the key precursor for phospholipid synthesis.
  Evidence for the pathway: by sequence model
